Drug: Proglumetacin (INN)
KEGG drug D08427
Also called: Bruxel (TN)

## Properties
Formula: C46H58ClN5O8
Exact mass: 843.3974
Mol weight: 844.4344

## Efficacy
Analgesic, Anti-inflammatory, COX inhibitor

## Targets
PTGS1 (COX1)
PTGS2 (COX2)

## Pathways of the targets
Arachidonic acid metabolism (hsa00590)

## Class
Anti-inflammatory
DG01504  Nonsteroidal anti-inflammatory drug (NSAID)
DG01906  Anti-inflammatory drug, acetic acid derivatives
DG01899  Anti-inflammatory drug, indoleacetic acid derivatives

## Classification
Anatomical Therapeutic Chemical (ATC) classification > M MUSCULO-SKELETAL SYSTEM > M01 ANTIINFLAMMATORY AND ANTIRHEUMATIC PRODUCTS > M01A ANTIINFLAMMATORY AND ANTIRHEUMATIC PRODUCTS, NON-STEROIDS > M01AB Acetic acid derivatives and related substances > M01AB14 Proglumetacin
Drug groups > Anti-inflammatory > DG01504  Nonsteroidal anti-inflammatory drug (NSAID) > DG01906  Anti-inflammatory drug, acetic acid derivatives > DG01899  Anti-inflammatory drug, indoleacetic acid derivatives > DG00750  Proglumetacin
Target-based classification of drugs > Enzymes > Oxidoreductases (EC1) > Prostaglandin synthase > PTGS1 (COX1)
Target-based classification of drugs > Enzymes > Oxidoreductases (EC1) > Prostaglandin synthase > PTGS2 (COX2)

## Comment
Indole acetic acid derivative
ATC code: M01AB14
Chemical structure group: DG00750
Product (DG00750): D01765<JP>

## Cross-references
CAS: 57132-53-3
PubChem: 96025113
ChEBI: 76263
LigandBox: D08427
NIKKAJI: J14.535A
